(GlcNAc)6(Man)3(Asn)1 (cpd21518) in ModelSEED biochemistry

KEGG G00021

Formed in:
- UDP-N-acetylglucosamine + (GlcNAc)5(Man)3(Asn)1 <=> UDP + (GlcNAc)6(Man)3(Asn)1 (rxn39581)
Consumed in:
- UDP-N-acetylglucosamine + (GlcNAc)6(Man)3(Asn)1 <=> UDP + (GlcNAc)7(Man)3(Asn)1 (rxn39582)